lipopolysaccharide, E coli O55-B5 (part 1 of 3)
Homo sapiens, Comparative Toxicogenomics Database, MeSH C482199

Lipopolysaccharide, E coli O55-B5 results in increased expression of protein:
- IKBKG, IL1B, MYD88, PTGS2, TIRAP (PMID 20590609)
- CD40, CD80, CD83, CD86 (PMID 17630318)
- COX4I1, NDUFB8, UQCRC1 (PMID 24041027)
- ICAM1, SELE, VCAM1 (PMID 19642688)
- CCL2, CXCL8 (PMID 12107048)
- CD274, IL12B (PMID 25673294)
- CDH2, VIM (PMID 36722465)
- IL1A, RELA (PMID 21865417)
- IL6, TNF (PMID 19962977)
- HMOX1 (PMID 38454815)
- ISG15 (PMID 32796029)
- L1CAM (PMID 32022557)
- TLR4 (PMID 19428938)

Lipopolysaccharide, E coli O55-B5 results in increased secretion of protein:
- CCL11, CCL3, CXCL10, FGF2, IFNG, IL12A, IL15, IL17A, IL1B, IL1RN, IL2, IL4, IL9, PDGFBB (PMID 24073415)
- IL18, IL6, TNF, VEGFA (PMID 17630318)
- GCLC, GCLM (PMID 38454815)
- CCL2 (PMID 36416909)
- CCL20 (PMID 16099135)
- CXCL8 (PMID 21777978)
- F3 (PMID 8882428)
- HMGB1 (PMID 25517228)
- IL12B (PMID 25680285)
- TGFB1 (PMID 36722465)

Lipopolysaccharide, E coli O55-B5 results in increased expression of mRNA:
- ICAM1, IL1B, IRAK1, MYD88, PTGS2, TIRAP, TNF (PMID 20590609)
- COL3A1, MMP9, TGFB1 (PMID 26880698)
- COXFA4L3, IL12B, MX1 (PMID 25673294)
- NRF1, PPARGC1A, TFAM (PMID 24041027)
- CCL2, IL6 (PMID 21756928)
- DEFB1, IL1A (PMID 21865417)
- IFIT2, IFNB1 (PMID 32796029)
- NOS2, VCAM1 (PMID 27803785)
- CXCL8 (PMID 12107048)
- IL12A (PMID 25680285)
- NQO1 (PMID 23906629)

Lipopolysaccharide, E coli O55-B5 results in decreased expression of protein:
- FTH1, GPX4, NFE2L2, SLC7A11 (PMID 38454815)
- MRC1, TLR2, TLR4 (PMID 17630318)
- AQP1 (PMID 21647617)
- CD1A (PMID 25680285)
- CDH1 (PMID 36722465)
- NOS3 (PMID 21585521)

Lipopolysaccharide, E coli O55-B5 results in increased phosphorylation of protein:
- IRF3, STAT1, TBK1 (PMID 32796029)
- MAPK1, MAPK3 (PMID 19428938)
- MAPK8 (PMID 21647617)
- RELA (PMID 20590609)

Lipopolysaccharide, E coli O55-B5 results in decreased expression of mRNA:
- C1QA, CTSC, TSC22D3 (PMID 25673294)
- AQP1 (PMID 21647617)
- NOS3 (PMID 21585521)
- NQO1 (PMID 25680285)

Lipopolysaccharide, E coli O55-B5 results in increased activity of protein:
- IRF3, SP1 (PMID 25680285)
- TLR4 (PMID 20590609)

Lipopolysaccharide, E coli O55-B5 results in decreased secretion of protein:
- CXCL8 (PMID 16099135)

Lipopolysaccharide, E coli O55-B5 results in increased degradation of protein:
- NFKBIA (PMID 20590609)

Lipopolysaccharide, E coli O55-B5 affects the localization of protein:
- RELA (PMID 20590609)

Interactions in context:
- 2-(2-amino-3-methoxyphenyl)-4H-1-benzopyran-4-one inhibits the reaction [lipopolysaccharide, E coli O55-B5 results in decreased expression of AQP1 protein] (PMID 21647617)
- pyrazolanthrone inhibits the reaction [lipopolysaccharide, E coli O55-B5 results in decreased expression of AQP1 protein] (PMID 21647617)
- SB 203580 inhibits the reaction [lipopolysaccharide, E coli O55-B5 results in decreased expression of AQP1 protein] (PMID 21647617)
- BRD2 mutant form inhibits the reaction [6-chloro-2,3,4,9-tetrahydro-1H-carbazole-1-carboxamide promotes the reaction [lipopolysaccharide, E coli O55-B5 results in increased secretion of CXCL8 protein]] (PMID 26212199)
- BRD4 mutant form inhibits the reaction [6-chloro-2,3,4,9-tetrahydro-1H-carbazole-1-carboxamide promotes the reaction [lipopolysaccharide, E coli O55-B5 results in increased secretion of CXCL8 protein]] (PMID 26212199)
- CALCA protein alternative form inhibits the reaction [1-(2-(1-adamantyl)ethyl)-1-pentyl-3-(3-(4-pyridyl)propyl)urea inhibits the reaction [lipopolysaccharide, E coli O55-B5 results in increased expression of TNF protein]] (PMID 19878665)
- CALCA protein alternative form inhibits the reaction [Capsaicin inhibits the reaction [lipopolysaccharide, E coli O55-B5 results in increased expression of TNF protein]] (PMID 19878665)
- [Adenosine Triphosphate co-treated with lipopolysaccharide, E coli O55-B5] results in increased cleavage of CASP1 protein (PMID 33524445)
- Carbonyl Cyanide m-Chlorophenyl Hydrazone inhibits the reaction [[Adenosine Triphosphate co-treated with lipopolysaccharide, E coli O55-B5] results in increased cleavage of CASP1 protein] (PMID 33524445)
- dapansutrile affects the reaction [[lipopolysaccharide, E coli O55-B5 co-treated with Nigericin] affects the activity of CASP1 protein] (PMID 29378952)
- dapansutrile inhibits the reaction [[lipopolysaccharide, E coli O55-B5 co-treated with Adenosine Triphosphate] results in increased activity of CASP1 protein] (PMID 29378952)
- [lipopolysaccharide, E coli O55-B5 co-treated with Adenosine Triphosphate] results in increased activity of CASP1 protein (PMID 29378952)
- [lipopolysaccharide, E coli O55-B5 co-treated with Adenosine Triphosphate] results in increased expression of CASP1 mRNA (PMID 29378952)
- [lipopolysaccharide, E coli O55-B5 co-treated with Nigericin] affects the activity of CASP1 protein (PMID 29378952)
- mitochondrial uncoupler BAM15 inhibits the reaction [[Adenosine Triphosphate co-treated with lipopolysaccharide, E coli O55-B5] results in increased cleavage of CASP1 protein] (PMID 33524445)
- Niclosamide inhibits the reaction [[Adenosine Triphosphate co-treated with lipopolysaccharide, E coli O55-B5] results in increased cleavage of CASP1 protein] (PMID 33524445)
- 5-(N-methyl-N-isobutyl)amiloride inhibits the reaction [lipopolysaccharide, E coli O55-B5 results in increased expression of CCL2 protein] (PMID 12107048)
- 9,10-Dimethyl-1,2-benzanthracene inhibits the reaction [lipopolysaccharide, E coli O55-B5 results in increased secretion of CCL2 protein] (PMID 36416909)
- acteoside inhibits the reaction [lipopolysaccharide, E coli O55-B5 results in increased expression of CCL2 mRNA] (PMID 21756928)
- Acyclovir inhibits the reaction [lipopolysaccharide, E coli O55-B5 results in increased secretion of CCL2 protein] (PMID 36416909)
- Amiloride inhibits the reaction [lipopolysaccharide, E coli O55-B5 results in increased expression of CCL2 protein] (PMID 12107048)
- Azathioprine inhibits the reaction [lipopolysaccharide, E coli O55-B5 results in increased secretion of CCL2 protein] (PMID 36416909)
- Benzene inhibits the reaction [lipopolysaccharide, E coli O55-B5 results in increased secretion of CCL2 protein] (PMID 36416909)
- Benzoic Acid inhibits the reaction [lipopolysaccharide, E coli O55-B5 results in increased secretion of CCL2 protein] (PMID 36416909)
- Cadmium Chloride promotes the reaction [lipopolysaccharide, E coli O55-B5 results in increased secretion of CCL2 protein] (PMID 36416909)
- Chlorambucil promotes the reaction [lipopolysaccharide, E coli O55-B5 results in increased secretion of CCL2 protein] (PMID 36416909)
- Cimetidine inhibits the reaction [lipopolysaccharide, E coli O55-B5 results in increased expression of CCL2 protein] (PMID 12107048)
- Clonidine inhibits the reaction [lipopolysaccharide, E coli O55-B5 results in increased expression of CCL2 protein] (PMID 12107048)
- Cyclophosphamide inhibits the reaction [lipopolysaccharide, E coli O55-B5 results in increased secretion of CCL2 protein] (PMID 36416909)
- Cyclosporine inhibits the reaction [lipopolysaccharide, E coli O55-B5 results in increased secretion of CCL2 protein] (PMID 36416909)
- Dexamethasone inhibits the reaction [lipopolysaccharide, E coli O55-B5 results in increased secretion of CCL2 protein] (PMID 36416909)
- ethylisopropylamiloride inhibits the reaction [lipopolysaccharide, E coli O55-B5 results in increased expression of CCL2 protein] (PMID 12107048)
- Formaldehyde inhibits the reaction [lipopolysaccharide, E coli O55-B5 results in increased secretion of CCL2 protein] (PMID 36416909)
- Genistein promotes the reaction [lipopolysaccharide, E coli O55-B5 results in increased secretion of CCL2 protein] (PMID 36416909)
- Glycerol inhibits the reaction [lipopolysaccharide, E coli O55-B5 results in increased secretion of CCL2 protein] (PMID 36416909)
- Harmaline inhibits the reaction [lipopolysaccharide, E coli O55-B5 results in increased expression of CCL2 protein] (PMID 12107048)
- Lactic Acid promotes the reaction [lipopolysaccharide, E coli O55-B5 results in increased secretion of CCL2 protein] (PMID 36416909)
- [lipopolysaccharide, E coli O55-B5 co-treated with TNF protein] results in increased expression of CCL2 mRNA (PMID 17880982)
- Mercuric Chloride inhibits the reaction [lipopolysaccharide, E coli O55-B5 results in increased secretion of CCL2 protein] (PMID 36416909)
- methyl salicylate inhibits the reaction [lipopolysaccharide, E coli O55-B5 results in increased secretion of CCL2 protein] (PMID 36416909)
- nonylphenol promotes the reaction [lipopolysaccharide, E coli O55-B5 results in increased secretion of CCL2 protein] (PMID 36416909)
- polydatin inhibits the reaction [lipopolysaccharide, E coli O55-B5 results in increased expression of CCL2 mRNA] (PMID 21756928)
- Prednisolone inhibits the reaction [lipopolysaccharide, E coli O55-B5 results in increased secretion of CCL2 protein] (PMID 36416909)
- Quercetin inhibits the reaction [[lipopolysaccharide, E coli O55-B5 co-treated with TNF protein] results in increased expression of CCL2 mRNA] (PMID 17880982)
- Quercetin inhibits the reaction [lipopolysaccharide, E coli O55-B5 results in increased expression of CCL2 mRNA] (PMID 21756928)
- Resveratrol inhibits the reaction [lipopolysaccharide, E coli O55-B5 results in increased expression of CCL2 mRNA] (PMID 21756928)
- Ribavirin promotes the reaction [lipopolysaccharide, E coli O55-B5 results in increased secretion of CCL2 protein] (PMID 36416909)
- Rutin inhibits the reaction [lipopolysaccharide, E coli O55-B5 results in increased expression of CCL2 mRNA] (PMID 21756928)
- Salicylic Acid inhibits the reaction [lipopolysaccharide, E coli O55-B5 results in increased secretion of CCL2 protein] (PMID 36416909)
- Silicon Dioxide inhibits the reaction [lipopolysaccharide, E coli O55-B5 results in increased secretion of CCL2 protein] (PMID 36416909)
- Sodium Dodecyl Sulfate inhibits the reaction [lipopolysaccharide, E coli O55-B5 results in increased secretion of CCL2 protein] (PMID 36416909)
- Tacrolimus inhibits the reaction [lipopolysaccharide, E coli O55-B5 results in increased secretion of CCL2 protein] (PMID 36416909)
- Tetradecanoylphorbol Acetate inhibits the reaction [lipopolysaccharide, E coli O55-B5 results in increased secretion of CCL2 protein] (PMID 36416909)
- tofacitinib inhibits the reaction [lipopolysaccharide, E coli O55-B5 results in increased secretion of CCL2 protein] (PMID 36416909)
- Toluene inhibits the reaction [lipopolysaccharide, E coli O55-B5 results in increased secretion of CCL2 protein] (PMID 36416909)
- vanillin inhibits the reaction [lipopolysaccharide, E coli O55-B5 results in increased secretion of CCL2 protein] (PMID 36416909)
- Xylenes inhibits the reaction [lipopolysaccharide, E coli O55-B5 results in increased secretion of CCL2 protein] (PMID 36416909)
- Acyclovir inhibits the reaction [lipopolysaccharide, E coli O55-B5 results in increased secretion of CCL3 protein] (PMID 36416909)
- Azathioprine inhibits the reaction [lipopolysaccharide, E coli O55-B5 results in increased secretion of CCL3 protein] (PMID 36416909)
- Benzene inhibits the reaction [lipopolysaccharide, E coli O55-B5 results in increased secretion of CCL3 protein] (PMID 36416909)
- Benzoic Acid inhibits the reaction [lipopolysaccharide, E coli O55-B5 results in increased secretion of CCL3 protein] (PMID 36416909)
- Cadmium Chloride promotes the reaction [lipopolysaccharide, E coli O55-B5 results in increased secretion of CCL3 protein] (PMID 36416909)
- chlorobenzene inhibits the reaction [lipopolysaccharide, E coli O55-B5 results in increased secretion of CCL3 protein] (PMID 36416909)
- Cyclophosphamide inhibits the reaction [lipopolysaccharide, E coli O55-B5 results in increased secretion of CCL3 protein] (PMID 36416909)
- Cyclosporine inhibits the reaction [lipopolysaccharide, E coli O55-B5 results in increased secretion of CCL3 protein] (PMID 36416909)
- Dexamethasone inhibits the reaction [lipopolysaccharide, E coli O55-B5 results in increased secretion of CCL3 protein] (PMID 36416909)
- Dichloroacetic Acid inhibits the reaction [lipopolysaccharide, E coli O55-B5 results in increased secretion of CCL3 protein] (PMID 36416909)
- ferric oxide inhibits the reaction [lipopolysaccharide, E coli O55-B5 results in increased secretion of CCL3 protein] (PMID 36416909)
- Formaldehyde inhibits the reaction [lipopolysaccharide, E coli O55-B5 results in increased secretion of CCL3 protein] (PMID 36416909)
- Genistein promotes the reaction [lipopolysaccharide, E coli O55-B5 results in increased secretion of CCL3 protein] (PMID 36416909)
- Lactic Acid promotes the reaction [lipopolysaccharide, E coli O55-B5 results in increased secretion of CCL3 protein] (PMID 36416909)
- lead chloride promotes the reaction [lipopolysaccharide, E coli O55-B5 results in increased secretion of CCL3 protein] (PMID 36416909)
- Mercuric Chloride inhibits the reaction [lipopolysaccharide, E coli O55-B5 results in increased secretion of CCL3 protein] (PMID 36416909)
- methyl salicylate inhibits the reaction [lipopolysaccharide, E coli O55-B5 results in increased secretion of CCL3 protein] (PMID 36416909)
- nonylphenol promotes the reaction [lipopolysaccharide, E coli O55-B5 results in increased secretion of CCL3 protein] (PMID 36416909)
- Prednisolone inhibits the reaction [lipopolysaccharide, E coli O55-B5 results in increased secretion of CCL3 protein] (PMID 36416909)
- Ribavirin promotes the reaction [lipopolysaccharide, E coli O55-B5 results in increased secretion of CCL3 protein] (PMID 36416909)
- Sodium Dodecyl Sulfate inhibits the reaction [lipopolysaccharide, E coli O55-B5 results in increased secretion of CCL3 protein] (PMID 36416909)
- Styrene promotes the reaction [lipopolysaccharide, E coli O55-B5 results in increased secretion of CCL3 protein] (PMID 36416909)
- Tacrolimus inhibits the reaction [lipopolysaccharide, E coli O55-B5 results in increased secretion of CCL3 protein] (PMID 36416909)
- Tetradecanoylphorbol Acetate promotes the reaction [lipopolysaccharide, E coli O55-B5 results in increased secretion of CCL3 protein] (PMID 36416909)
- tofacitinib inhibits the reaction [lipopolysaccharide, E coli O55-B5 results in increased secretion of CCL3 protein] (PMID 36416909)
- Xylenes inhibits the reaction [lipopolysaccharide, E coli O55-B5 results in increased secretion of CCL3 protein] (PMID 36416909)
- lipopolysaccharide, E coli O55-B5 promotes the reaction [nickel sulfate results in increased expression of CD83 protein] (PMID 16099135)
- ethyl 6-(N-(2-chloro-4-fluorophenyl)sulfamoyl)cyclohex-1-ene-1-carboxylate inhibits the reaction [lipopolysaccharide, E coli O55-B5 results in decreased expression of CDH1 protein] (PMID 36722465)
- pyrrolidine dithiocarbamic acid inhibits the reaction [lipopolysaccharide, E coli O55-B5 results in decreased expression of CDH1 protein] (PMID 36722465)
- ethyl 6-(N-(2-chloro-4-fluorophenyl)sulfamoyl)cyclohex-1-ene-1-carboxylate inhibits the reaction [lipopolysaccharide, E coli O55-B5 results in increased expression of CDH2 protein] (PMID 36722465)
- pyrrolidine dithiocarbamic acid inhibits the reaction [lipopolysaccharide, E coli O55-B5 results in increased expression of CDH2 protein] (PMID 36722465)
- [Carbon co-treated with lipopolysaccharide, E coli O55-B5] results in increased expression of COL3A1 mRNA (PMID 26880698)
- lipopolysaccharide, E coli O55-B5 promotes the reaction [Resveratrol results in increased expression of COX4I1 protein] (PMID 24041027)
- Resveratrol promotes the reaction [lipopolysaccharide, E coli O55-B5 results in increased expression of COX4I1 protein] (PMID 24041027)
- tin protoporphyrin IX inhibits the reaction [lipopolysaccharide, E coli O55-B5 promotes the reaction [Resveratrol results in increased expression of COX4I1 protein]] (PMID 24041027)
- tin protoporphyrin IX inhibits the reaction [Resveratrol promotes the reaction [lipopolysaccharide, E coli O55-B5 results in increased expression of COX4I1 protein]] (PMID 24041027)
- lipopolysaccharide, E coli O55-B5 inhibits the reaction [Croton Oil results in increased expression of CSF2 protein] (PMID 8006454)
- 5-(N-methyl-N-isobutyl)amiloride inhibits the reaction [lipopolysaccharide, E coli O55-B5 results in increased expression of CXCL8 protein] (PMID 12107048)
- 6-chloro-2,3,4,9-tetrahydro-1H-carbazole-1-carboxamide promotes the reaction [lipopolysaccharide, E coli O55-B5 results in increased secretion of CXCL8 protein] (PMID 26212199)
- 9,10-dihydro-2,5-dimethoxyphenanthrene-1,7-diol inhibits the reaction [lipopolysaccharide, E coli O55-B5 results in increased expression of CXCL8 mRNA] (PMID 20590609)
- 9,10-dihydro-2,5-dimethoxyphenanthrene-1,7-diol inhibits the reaction [lipopolysaccharide, E coli O55-B5 results in increased expression of CXCL8 protein] (PMID 20590609)
- Acetylcysteine inhibits the reaction [Arsenic Trioxide promotes the reaction [lipopolysaccharide, E coli O55-B5 results in increased expression of CXCL8 mRNA]] (PMID 21777978)
- acteoside inhibits the reaction [lipopolysaccharide, E coli O55-B5 results in increased expression of CXCL8 mRNA] (PMID 21756928)
- Acyclovir inhibits the reaction [lipopolysaccharide, E coli O55-B5 results in increased secretion of CXCL8 protein] (PMID 36416909)
- Amiloride inhibits the reaction [lipopolysaccharide, E coli O55-B5 results in increased expression of CXCL8 mRNA] (PMID 12107048)
- Amiloride inhibits the reaction [lipopolysaccharide, E coli O55-B5 results in increased expression of CXCL8 protein] (PMID 12107048)
- Arsenic Trioxide inhibits the reaction [lipopolysaccharide, E coli O55-B5 results in increased expression of CXCL8 mRNA] (PMID 21777978)
- Arsenic Trioxide promotes the reaction [lipopolysaccharide, E coli O55-B5 results in increased expression of CXCL8 mRNA] (PMID 21777978)
- Arsenic Trioxide promotes the reaction [lipopolysaccharide, E coli O55-B5 results in increased secretion of CXCL8 protein] (PMID 21777978)
- arsenite promotes the reaction [lipopolysaccharide, E coli O55-B5 results in increased expression of CXCL8 mRNA] (PMID 25680285)
- arsenite promotes the reaction [lipopolysaccharide, E coli O55-B5 results in increased secretion of CXCL8 protein] (PMID 25680285)
- Azathioprine inhibits the reaction [lipopolysaccharide, E coli O55-B5 results in increased secretion of CXCL8 protein] (PMID 36416909)
- Benzene inhibits the reaction [lipopolysaccharide, E coli O55-B5 results in increased secretion of CXCL8 protein] (PMID 36416909)
- Benzoic Acid inhibits the reaction [lipopolysaccharide, E coli O55-B5 results in increased secretion of CXCL8 protein] (PMID 36416909)
- Cadmium Chloride promotes the reaction [lipopolysaccharide, E coli O55-B5 results in increased secretion of CXCL8 protein] (PMID 36416909)
- chlorobenzene inhibits the reaction [lipopolysaccharide, E coli O55-B5 results in increased secretion of CXCL8 protein] (PMID 36416909)
- Cimetidine inhibits the reaction [lipopolysaccharide, E coli O55-B5 results in increased expression of CXCL8 protein] (PMID 12107048)
- Clonidine inhibits the reaction [lipopolysaccharide, E coli O55-B5 results in increased expression of CXCL8 protein] (PMID 12107048)
- Cyclophosphamide inhibits the reaction [lipopolysaccharide, E coli O55-B5 results in increased secretion of CXCL8 protein] (PMID 36416909)
- Cyclosporine inhibits the reaction [lipopolysaccharide, E coli O55-B5 results in increased secretion of CXCL8 protein] (PMID 36416909)
- Dactinomycin inhibits the reaction [Arsenic Trioxide promotes the reaction [lipopolysaccharide, E coli O55-B5 results in increased expression of CXCL8 mRNA]] (PMID 21777978)
- Dactinomycin inhibits the reaction [lipopolysaccharide, E coli O55-B5 results in increased expression of CXCL8 mRNA] (PMID 21777978)
- Dexamethasone inhibits the reaction [lipopolysaccharide, E coli O55-B5 results in increased secretion of CXCL8 protein] (PMID 36416909)
- Dichloroacetic Acid inhibits the reaction [lipopolysaccharide, E coli O55-B5 results in increased secretion of CXCL8 protein] (PMID 36416909)
- ethyl 6-(N-(2-chloro-4-fluorophenyl)sulfamoyl)cyclohex-1-ene-1-carboxylate inhibits the reaction [lipopolysaccharide, E coli O55-B5 results in increased expression of CXCL8 protein] (PMID 24080332)
- ethylisopropylamiloride inhibits the reaction [lipopolysaccharide, E coli O55-B5 results in increased expression of CXCL8 protein] (PMID 12107048)
- Formaldehyde promotes the reaction [lipopolysaccharide, E coli O55-B5 results in increased secretion of CXCL8 protein] (PMID 36416909)
- Genistein promotes the reaction [lipopolysaccharide, E coli O55-B5 results in increased secretion of CXCL8 protein] (PMID 36416909)
- Harmaline inhibits the reaction [lipopolysaccharide, E coli O55-B5 results in increased expression of CXCL8 protein] (PMID 12107048)
- Hydrogen Peroxide promotes the reaction [lipopolysaccharide, E coli O55-B5 results in increased expression of CXCL8 mRNA] (PMID 21777978)
- (+)-JQ1 compound inhibits the reaction [6-chloro-2,3,4,9-tetrahydro-1H-carbazole-1-carboxamide promotes the reaction [lipopolysaccharide, E coli O55-B5 results in increased secretion of CXCL8 protein]] (PMID 26212199)
- (+)-JQ1 compound inhibits the reaction [lipopolysaccharide, E coli O55-B5 results in increased secretion of CXCL8 protein] (PMID 26212199)
- Lactic Acid promotes the reaction [lipopolysaccharide, E coli O55-B5 results in increased secretion of CXCL8 protein] (PMID 36416909)
- lead chloride promotes the reaction [lipopolysaccharide, E coli O55-B5 results in increased secretion of CXCL8 protein] (PMID 36416909)
- lipopolysaccharide, E coli O55-B5 inhibits the reaction [Croton Oil results in increased expression of CXCL8 protein] (PMID 8006454)
- lipopolysaccharide, E coli O55-B5 inhibits the reaction [deoxynivalenol results in increased expression of CXCL8 mRNA] (PMID 18485432)
- lipopolysaccharide, E coli O55-B5 inhibits the reaction [deoxynivalenol results in increased expression of CXCL8 protein] (PMID 18485432)
- methyl salicylate inhibits the reaction [lipopolysaccharide, E coli O55-B5 results in increased secretion of CXCL8 protein] (PMID 36416909)
- polydatin inhibits the reaction [lipopolysaccharide, E coli O55-B5 results in increased expression of CXCL8 mRNA] (PMID 21756928)
- Polymyxin B inhibits the reaction [lipopolysaccharide, E coli O55-B5 results in increased expression of CXCL8 protein] (PMID 24080332)
- Polymyxin B inhibits the reaction [lipopolysaccharide, E coli O55-B5 results in increased secretion of CXCL8 protein] (PMID 23692033)
- Prednisolone inhibits the reaction [lipopolysaccharide, E coli O55-B5 results in increased secretion of CXCL8 protein] (PMID 36416909)
- pyrazolanthrone inhibits the reaction [Arsenic Trioxide promotes the reaction [lipopolysaccharide, E coli O55-B5 results in increased secretion of CXCL8 protein]] (PMID 21777978)
- pyrazolanthrone inhibits the reaction [lipopolysaccharide, E coli O55-B5 results in increased secretion of CXCL8 protein] (PMID 21777978)
- Quercetin inhibits the reaction [lipopolysaccharide, E coli O55-B5 results in increased expression of CXCL8 mRNA] (PMID 21756928)
- Resveratrol inhibits the reaction [lipopolysaccharide, E coli O55-B5 results in increased expression of CXCL8 mRNA] (PMID 21756928)
- Rutin inhibits the reaction [lipopolysaccharide, E coli O55-B5 results in increased expression of CXCL8 mRNA] (PMID 21756928)
- Salicylic Acid inhibits the reaction [lipopolysaccharide, E coli O55-B5 results in increased secretion of CXCL8 protein] (PMID 36416909)
- SB 203580 inhibits the reaction [Arsenic Trioxide promotes the reaction [lipopolysaccharide, E coli O55-B5 results in increased secretion of CXCL8 protein]] (PMID 21777978)
- SB 203580 inhibits the reaction [lipopolysaccharide, E coli O55-B5 results in increased secretion of CXCL8 protein] (PMID 21777978)
- Sodium Dodecyl Sulfate inhibits the reaction [lipopolysaccharide, E coli O55-B5 results in increased secretion of CXCL8 protein] (PMID 36416909)
- Tacrolimus inhibits the reaction [lipopolysaccharide, E coli O55-B5 results in increased secretion of CXCL8 protein] (PMID 36416909)
- Tetradecanoylphorbol Acetate promotes the reaction [lipopolysaccharide, E coli O55-B5 results in increased secretion of CXCL8 protein] (PMID 36416909)
- TLR4 protein affects the reaction [lipopolysaccharide, E coli O55-B5 results in increased secretion of CXCL8 protein] (PMID 23692033)
- tofacitinib inhibits the reaction [lipopolysaccharide, E coli O55-B5 results in increased secretion of CXCL8 protein] (PMID 36416909)
- U 0126 inhibits the reaction [lipopolysaccharide, E coli O55-B5 results in increased expression of CXCL8 mRNA] (PMID 21777978)
- Urethane inhibits the reaction [lipopolysaccharide, E coli O55-B5 results in increased secretion of CXCL8 protein] (PMID 36416909)
- vanillin inhibits the reaction [lipopolysaccharide, E coli O55-B5 results in increased secretion of CXCL8 protein] (PMID 36416909)
- Xylenes inhibits the reaction [lipopolysaccharide, E coli O55-B5 results in increased secretion of CXCL8 protein] (PMID 36416909)
- hinokiflavone inhibits the reaction [lipopolysaccharide, E coli O55-B5 results in increased secretion of F3 protein] (PMID 8882428)
- ferrostatin-1 inhibits the reaction [lipopolysaccharide, E coli O55-B5 results in decreased expression of FTH1 protein] (PMID 38454815)
- NFE2L2 protein affects the reaction [tempol inhibits the reaction [lipopolysaccharide, E coli O55-B5 results in decreased expression of FTH1 protein]] (PMID 38454815)
- tempol inhibits the reaction [lipopolysaccharide, E coli O55-B5 results in decreased expression of FTH1 protein] (PMID 38454815)
- NFE2L2 protein affects the reaction [tempol inhibits the reaction [lipopolysaccharide, E coli O55-B5 results in increased secretion of GCLC protein]] (PMID 38454815)
- NFE2L2 protein inhibits the reaction [lipopolysaccharide, E coli O55-B5 results in increased secretion of GCLC protein] (PMID 38454815)
- tempol inhibits the reaction [lipopolysaccharide, E coli O55-B5 results in increased secretion of GCLC protein] (PMID 38454815)
- tempol promotes the reaction [NFE2L2 protein inhibits the reaction [lipopolysaccharide, E coli O55-B5 results in increased secretion of GCLC protein]] (PMID 38454815)
- NFE2L2 protein affects the reaction [tempol inhibits the reaction [lipopolysaccharide, E coli O55-B5 results in increased secretion of GCLM protein]] (PMID 38454815)
